Copper
Gallus gallus, Comparative Toxicogenomics Database, MeSH D003300

Copper results in increased expression of mRNA:
- ATG5, CASP9, EIF2A, HSP90B1, HSPA5, MAP1LC3A, MAP1LC3B, MUC2, PINK1, XBP1 (PMID 36030842)
- CASP3, CYCS, DNM1L, HSP90AA1, HSPA2, IL17A, IL2, IL8L2, TMBIM4, TP53 (PMID 31514009)
- LITAF, NFKB1, NOS2 (PMID 32302855)
- BECN1, OXSR1 (PMID 36372260)

Copper results in increased expression of protein:
- ATG5, CASP9, HSP90B1, HSPA5, PINK1 (PMID 36030842)
- BAX, DNM1L, NOS2, TP53 (PMID 32302855)
- CASP3, MFN2 (PMID 31514009)
- OXSR1 (PMID 36372260)

Copper results in decreased expression of mRNA:
- BCL2, IFNG, IL10, IL4, MFN1, MFN2, OPA1 (PMID 31514009)
- CLDN1, OCLN, TJP1 (PMID 36030842)

Copper results in decreased expression of protein:
- BCL2, CAT, MFN1, MFN2 (PMID 32302855)
- OCLN, SQSTM1, TJP1 (PMID 36030842)
- DNM1L, OPA1 (PMID 31514009)

Copper affects the expression of protein:
- MFN1, TP53 (PMID 31514009)
- PARK2 (PMID 36030842)

Copper binds to protein:
- LYZ (PMID 17154358)

Copper affects the expression of:
- MIR455 (PMID 36372260)

Copper affects the expression of mRNA:
- PARK2 (PMID 36030842)

Copper affects the folding of protein modified form:
- PRNP (PMID 20936829)

Interactions in context:
- arsenite promotes the reaction [Copper results in increased expression of BAX protein] (PMID 32302855)
- Copper promotes the reaction [arsenite results in increased expression of BAX protein] (PMID 32302855)
- arsenite promotes the reaction [Copper results in decreased expression of BCL2 mRNA] (PMID 32302855)
- arsenite promotes the reaction [Copper results in decreased expression of BCL2 protein] (PMID 32302855)
- [Copper co-treated with arsenite] results in decreased expression of BCL2 mRNA (PMID 31514009)
- Copper promotes the reaction [arsenite results in decreased expression of BCL2 mRNA] (PMID 32302855)
- Copper promotes the reaction [arsenite results in decreased expression of BCL2 protein] (PMID 32302855)
- [Copper co-treated with arsenite] results in increased expression of CASP3 mRNA (PMID 31514009)
- [Copper co-treated with arsenite] results in increased expression of CASP3 protein (PMID 31514009)
- arsenite promotes the reaction [Copper results in decreased expression of CAT protein] (PMID 32302855)
- Copper promotes the reaction [arsenite results in decreased expression of CAT protein] (PMID 32302855)
- [Copper co-treated with arsenite] results in increased expression of CYCS mRNA (PMID 31514009)
- arsenite promotes the reaction [Copper results in increased expression of DNM1L mRNA] (PMID 32302855)
- arsenite promotes the reaction [Copper results in increased expression of DNM1L protein] (PMID 32302855)
- [Copper co-treated with arsenite] affects the expression of DNM1L protein (PMID 31514009)
- [Copper co-treated with arsenite] results in increased expression of DNM1L mRNA (PMID 31514009)
- Copper promotes the reaction [arsenite results in increased expression of DNM1L mRNA] (PMID 32302855)
- Copper promotes the reaction [arsenite results in increased expression of DNM1L protein] (PMID 32302855)
- [Copper co-treated with arsenite] results in increased expression of HSP90AA1 mRNA (PMID 31514009)
- [Copper co-treated with arsenite] results in increased expression of HSPA2 mRNA (PMID 31514009)
- [Copper co-treated with arsenite] results in decreased expression of IFNG mRNA (PMID 31514009)
- [Copper co-treated with arsenite] results in decreased expression of IL10 mRNA (PMID 31514009)
- [Copper co-treated with arsenite] affects the expression of IL12B mRNA (PMID 31514009)
- [Copper co-treated with arsenite] results in increased expression of IL17A mRNA (PMID 31514009)
- [Copper co-treated with arsenite] results in increased expression of IL2 mRNA (PMID 31514009)
- [Copper co-treated with arsenite] results in decreased expression of IL4 mRNA (PMID 31514009)
- [Copper co-treated with arsenite] affects the expression of IL6 mRNA (PMID 31514009)
- [Copper co-treated with arsenite] results in increased expression of IL8L2 mRNA (PMID 31514009)
- arsenite promotes the reaction [Copper results in increased expression of LITAF mRNA] (PMID 32302855)
- Copper promotes the reaction [arsenite results in increased expression of LITAF mRNA] (PMID 32302855)
- [triazacyclononane analog co-treated with Copper] binds to LYZ protein (PMID 21429825)
- arsenite promotes the reaction [Copper results in decreased expression of MFN1 mRNA] (PMID 32302855)
- arsenite promotes the reaction [Copper results in decreased expression of MFN1 protein] (PMID 32302855)
- [Copper co-treated with arsenite] results in decreased expression of MFN1 mRNA (PMID 31514009)
- [Copper co-treated with arsenite] results in decreased expression of MFN1 protein (PMID 31514009)
- Copper promotes the reaction [arsenite results in decreased expression of MFN1 mRNA] (PMID 32302855)
- Copper promotes the reaction [arsenite results in decreased expression of MFN1 protein] (PMID 32302855)
- arsenite promotes the reaction [Copper results in decreased expression of MFN2 protein] (PMID 32302855)
- [Copper co-treated with arsenite] results in decreased expression of MFN2 mRNA (PMID 31514009, 32302855)
- [Copper co-treated with arsenite] results in decreased expression of MFN2 protein (PMID 31514009)
- Copper promotes the reaction [arsenite results in decreased expression of MFN2 protein] (PMID 32302855)
- arsenite promotes the reaction [Copper results in increased expression of NFKB1 mRNA] (PMID 32302855)
- Copper promotes the reaction [arsenite results in increased expression of NFKB1 mRNA] (PMID 32302855)
- arsenite promotes the reaction [Copper results in increased expression of NOS2 mRNA] (PMID 32302855)
- arsenite promotes the reaction [Copper results in increased expression of NOS2 protein] (PMID 32302855)
- Copper promotes the reaction [arsenite results in increased expression of NOS2 mRNA] (PMID 32302855)
- Copper promotes the reaction [arsenite results in increased expression of NOS2 protein] (PMID 32302855)
- arsenite promotes the reaction [Copper results in decreased expression of OPA1 protein] (PMID 32302855)
- [Copper co-treated with arsenite] results in decreased expression of OPA1 mRNA (PMID 31514009, 32302855)
- [Copper co-treated with arsenite] results in decreased expression of OPA1 protein (PMID 31514009)
- Copper promotes the reaction [arsenite results in decreased expression of OPA1 protein] (PMID 32302855)
- [Hydrogen Peroxide co-treated with Copper] results in increased cleavage of PRNP protein (PMID 16595185)
- PRNP protein binds to Copper (PMID 17112476)
- [PRNP protein binds to Copper] which results in increased activity of SOD1 protein (PMID 17112476)
- arsenite promotes the reaction [Copper results in increased expression of TMBIM4 mRNA] (PMID 32302855)
- [Copper co-treated with arsenite] results in increased expression of TMBIM4 mRNA (PMID 31514009)
- Copper promotes the reaction [arsenite results in increased expression of TMBIM4 mRNA] (PMID 32302855)
- arsenite promotes the reaction [Copper results in increased expression of TP53 mRNA] (PMID 32302855)
- arsenite promotes the reaction [Copper results in increased expression of TP53 protein] (PMID 32302855)
- [Copper co-treated with arsenite] results in increased expression of TP53 mRNA (PMID 31514009)
- Copper promotes the reaction [arsenite results in increased expression of TP53 mRNA] (PMID 32302855)
- Copper promotes the reaction [arsenite results in increased expression of TP53 protein] (PMID 32302855)

Effects on cell and tissue processes:
- [Copper co-treated with arsenite] results in increased apoptotic process, in Thalamus (PMID 32302855)
- [Copper co-treated with arsenite] results in increased apoptotic process, in Cerebrum, Neurons (PMID 31514009)
- [Copper co-treated with arsenite] results in increased apoptotic process, in Cerebellum, Neurons (PMID 31514009)
- [Copper co-treated with arsenite] results in increased apoptotic process, in Brain Stem, Neurons (PMID 31514009)
- Copper results in increased apoptotic process, in Thalamus (PMID 32302855)
- Copper results in increased apoptotic process, in Cerebrum, Neurons (PMID 31514009)
- Copper results in increased apoptotic process, in Cerebellum, Neurons (PMID 31514009)
- Copper results in increased apoptotic process, in Brain Stem, Neurons (PMID 31514009)
- Copper results in increased autophagy, in Hepatocytes (PMID 36372260)
- arsenite promotes the reaction [[Copper affects detection of oxidative stress] which results in increased abundance of Malondialdehyde], in Thalamus (PMID 32302855)
- Copper affects detection of oxidative stress, in Thalamus (PMID 32302855)
- [Copper affects detection of oxidative stress] which results in increased abundance of Malondialdehyde, in Thalamus (PMID 32302855)
- Copper promotes the reaction [[arsenite affects detection of oxidative stress] which results in increased abundance of Malondialdehyde], in Thalamus (PMID 32302855)
- [Copper co-treated with arsenite] results in increased leukocyte migration involved in inflammatory response, in Thalamus (PMID 32302855)
- Copper results in increased leukocyte migration involved in inflammatory response, in Thalamus (PMID 32302855)
- [Copper co-treated with arsenite] results in decreased mitochondrion organization, in Cerebrum (PMID 31514009)
- [Copper co-treated with arsenite] results in decreased mitochondrion organization, in Cerebellum (PMID 31514009)
- [Copper co-treated with arsenite] results in decreased mitochondrion organization, in Brain Stem (PMID 31514009)
- Copper results in decreased mitochondrion organization, in Cerebrum (PMID 31514009)
- Copper results in decreased mitochondrion organization, in Cerebellum (PMID 31514009)
- Copper results in decreased mitochondrion organization, in Brain Stem (PMID 31514009)
- Copper results in increased positive regulation of apoptotic process, in Duodenum (PMID 36030842)
- Copper results in increased positive regulation of mitophagy, in Duodenum (PMID 36030842)
